An enzyme

Reaction
  (1) (1'S)-averantin + [reduced NADPH---hemoprotein reductase] + O2 = (1'S,5'S)-5'-hydroxyaverantin + [oxidized NADPH---hemoprotein reductase] + H2O
  (2) (1'S)-averantin + [reduced NADPH---hemoprotein reductase] + O2 = (1'S,5'R)-5'-hydroxyaverantin + [oxidized NADPH---hemoprotein reductase] + H2O

Reactions in KEGG
  (1'S)-Averantin + [Reduced NADPH---hemoprotein reductase] + Oxygen <=> (1'S,5'S)-5'-Hydroxyaverantin + [Oxidized NADPH---hemoprotein reductase] + H2O (R10317)
  (1'S)-Averantin + [Reduced NADPH---hemoprotein reductase] + Oxygen <=> (1'S,5'R)-5'-Hydroxyaverantin + [Oxidized NADPH---hemoprotein reductase] + H2O (R10318)

Substrates
  (1'S)-averantin; [reduced NADPH---hemoprotein reductase]; O2

Products
  (1'S,5'S)-5'-hydroxyaverantin; [oxidized NADPH---hemoprotein reductase]; H2O; (1'S,5'R)-5'-hydroxyaverantin

Pathways
  Aflatoxin biosynthesis (map00254)
  Metabolic pathways (map01100)
  Biosynthesis of secondary metabolites (map01110)

Name of this enzyme: averantin hydroxylase
EC 1.14.14.116
Class: Oxidoreductases > Acting on paired donors, with incorporation or reduction of molecular oxygen > With reduced flavin or flavoprotein as one donor, and incorporation of one atom of oxygen into the other donor
Systematic name: (1'S)-averantin,[reduced NADPH---hemoprotein reductase]:oxygen oxidoreductase (5'-hydroxylating)
Also called: AVN hydroxylase; avnA (gene name); CYP60A1

Comment
  A cytochrome P-450 (heme-thiolate) protein isolated from the saprophytic mold Aspergillus parasiticus. Involved in aflatoxin biosynthesis. Does not react with (1'R)-averantin.

Orthologs
  averantin hydroxylase (AVNA, CYP60A1, K17645)

History
  EC 1.14.14.116 created 2013 as EC 1.14.13.174, transferred 2018 to EC 1.14.14.116

References
  Yabe K et al. Stereochemistry during aflatoxin biosynthesis: conversion of norsolorinic acid to averufin. Appl Environ Microbiol 59:2486-92 (1993) PMID:8368836
  Yu J et al. avnA, a gene encoding a cytochrome P-450 monooxygenase, is involved in the conversion of averantin to averufin in aflatoxin biosynthesis in Aspergillus parasiticus. Appl Environ Microbiol 63:1349-56 (1997) PMID:9097431
